Heterotrimeric GPCR signaling pathway (through_G alpha s_ACs_PKA_BRaf_and_ERKcascade)(canonical) ( GPCR signaling (G alpha s, PKA and ERK) ) (part 11 of 13)
Source: INOH, through Pathway Commons. Organism: Homo sapiens.
These relations were computed from reaction records, so a cited paper may support only one of the underlying steps. Where INOH names a whole class, such as kinases, every member is listed, tested or not.

Network:
- Found in complexes with one another: GRM2, SHH [PMID 14734786].
- Found in complexes with one another: GRM2, SST [PMID 14734786].
- Found in complexes with one another: GRM2, TAC1 [PMID 14734786].
- Found in complexes with one another: GRM2, TAC3 [PMID 14734786].
- Found in complexes with one another: GRM2, TGFA [PMID 14734786].
- Found in complexes with one another: GRM2, TGFB1 [PMID 14734786].
- Found in complexes with one another: GRM2, TGFB2 [PMID 14734786].
- Found in complexes with one another: GRM2, TGFB3 [PMID 14734786].
- Found in complexes with one another: GRM2, THPO [PMID 14734786].
- Found in complexes with one another: GRM2, TNF [PMID 14734786].
- Found in complexes with one another: GRM2, TNFSF10 [PMID 14734786].
- Found in complexes with one another: GRM2, TRH [PMID 14734786].
- Found in complexes with one another: GRM2, TSHB [PMID 14734786].
- Found in complexes with one another: GRM2, TXLNA [PMID 14734786].
- Found in complexes with one another: GRM2, VEGFA [PMID 14734786].
- Found in complexes with one another: GRM2, VEGFB [PMID 14734786].
- Found in complexes with one another: GRM2, VEGFC [PMID 14734786].
- Found in complexes with one another: GRM2, VEGFD [PMID 14734786].
- Found in complexes with one another: GRM2, VIP [PMID 14734786].
- Found in complexes with one another: GRM2, WNT1 [PMID 14734786].
- Found in complexes with one another: GRM2, WNT10A [PMID 14734786].
- Found in complexes with one another: GRM2, WNT10B [PMID 14734786].
- Found in complexes with one another: GRM2, WNT11 [PMID 14734786].
- Found in complexes with one another: GRM2, WNT16 [PMID 14734786].
- Found in complexes with one another: GRM2, WNT2 [PMID 14734786].
- Found in complexes with one another: GRM2, WNT2B [PMID 14734786].
- Found in complexes with one another: GRM2, WNT3 [PMID 14734786].
- Found in complexes with one another: GRM2, WNT3A [PMID 14734786].
- Found in complexes with one another: GRM2, WNT4 [PMID 14734786].
- Found in complexes with one another: GRM2, WNT5A [PMID 14734786].
- Found in complexes with one another: GRM2, WNT5B [PMID 14734786].
- Found in complexes with one another: GRM2, WNT6 [PMID 14734786].
- Found in complexes with one another: GRM2, WNT7A [PMID 14734786].
- Found in complexes with one another: GRM2, WNT7B [PMID 14734786].
- Found in complexes with one another: GRM2, WNT8A [PMID 14734786].
- Found in complexes with one another: GRM2, WNT8B [PMID 14734786].
- Found in complexes with one another: GRM2, WNT9A [PMID 14734786].
- Found in complexes with one another: GRM2, WNT9B [PMID 14734786].
- Found in complexes with one another: GNAS, GNB3, GNGT2, GRM3 [PMID 14734786].
- Found in complexes with one another: GNB5, GRM3 [PMID 14734786].
- Found in complexes with one another: AGT, GRM3 [PMID 14734786].
- Found in complexes with one another: AREG, GRM3 [PMID 14734786].
- Found in complexes with one another: AVP, GRM3 [PMID 14734786].
- Found in complexes with one another: BDNF, GRM3 [PMID 14734786].
- Found in complexes with one another: BMP10, GRM3 [PMID 14734786].
- Found in complexes with one another: BMP15, GRM3 [PMID 14734786].
- Found in complexes with one another: BMP2, GRM3 [PMID 14734786].
- Found in complexes with one another: BMP3, GRM3 [PMID 14734786].
- Found in complexes with one another: BMP4, GRM3 [PMID 14734786].
- Found in complexes with one another: BMP5, GRM3 [PMID 14734786].
- Found in complexes with one another: BMP6, GRM3 [PMID 14734786].
- Found in complexes with one another: BMP7, GRM3 [PMID 14734786].
- Found in complexes with one another: BMP8B, GRM3 [PMID 14734786].
- Found in complexes with one another: BTC, GRM3 [PMID 14734786].
- Found in complexes with one another: CALCA, GRM3 [PMID 14734786].
- Found in complexes with one another: CALCB, GRM3 [PMID 14734786].
- Found in complexes with one another: CCK, GRM3 [PMID 14734786].
- Found in complexes with one another: CD40LG, GRM3 [PMID 14734786].
- Found in complexes with one another: CD80, GRM3 [PMID 14734786].
- Found in complexes with one another: CD86, GRM3 [PMID 14734786].
- Found in complexes with one another: CGA, GRM3 [PMID 14734786].
- Found in complexes with one another: CRH, GRM3 [PMID 14734786].
- Found in complexes with one another: CSF2, GRM3 [PMID 14734786].
- Found in complexes with one another: CSF3, GRM3 [PMID 14734786].
- Found in complexes with one another: CXCL8, GRM3 [PMID 14734786].
- Found in complexes with one another: DBI, GRM3 [PMID 14734786].
- Found in complexes with one another: DHH, GRM3 [PMID 14734786].
- Found in complexes with one another: DLL1, GRM3 [PMID 14734786].
- Found in complexes with one another: DLL3, GRM3 [PMID 14734786].
- Found in complexes with one another: DLL4, GRM3 [PMID 14734786].
- Found in complexes with one another: EDN1, GRM3 [PMID 14734786].
- Found in complexes with one another: EDN2, GRM3 [PMID 14734786].
- Found in complexes with one another: EDN3, GRM3 [PMID 14734786].
- Found in complexes with one another: EGF, GRM3 [PMID 14734786].
- Found in complexes with one another: EPO, GRM3 [PMID 14734786].
- Found in complexes with one another: EREG, GRM3 [PMID 14734786].
- Found in complexes with one another: FASLG, GRM3 [PMID 14734786].
- Found in complexes with one another: FGF1, GRM3 [PMID 14734786].
- Found in complexes with one another: FGF10, GRM3 [PMID 14734786].
- Found in complexes with one another: FGF11, GRM3 [PMID 14734786].
- Found in complexes with one another: FGF13, GRM3 [PMID 14734786].
- Found in complexes with one another: FGF14, GRM3 [PMID 14734786].
- Found in complexes with one another: FGF16, GRM3 [PMID 14734786].
- Found in complexes with one another: FGF17, GRM3 [PMID 14734786].
- Found in complexes with one another: FGF18, GRM3 [PMID 14734786].
- Found in complexes with one another: FGF19, GRM3 [PMID 14734786].
- Found in complexes with one another: FGF2, GRM3 [PMID 14734786].
- Found in complexes with one another: FGF20, GRM3 [PMID 14734786].
- Found in complexes with one another: FGF21, GRM3 [PMID 14734786].
- Found in complexes with one another: FGF22, GRM3 [PMID 14734786].
- Found in complexes with one another: FGF23, GRM3 [PMID 14734786].
- Found in complexes with one another: FGF3, GRM3 [PMID 14734786].
- Found in complexes with one another: FGF4, GRM3 [PMID 14734786].
- Found in complexes with one another: FGF5, GRM3 [PMID 14734786].
- Found in complexes with one another: FGF6, GRM3 [PMID 14734786].
- Found in complexes with one another: FGF7, GRM3 [PMID 14734786].
- Found in complexes with one another: FGF8, GRM3 [PMID 14734786].
- Found in complexes with one another: FGF9, GRM3 [PMID 14734786].
- Found in complexes with one another: FSHB, GRM3 [PMID 14734786].
- Found in complexes with one another: GAL, GRM3 [PMID 14734786].
- Found in complexes with one another: GAST, GRM3 [PMID 14734786].
- Found in complexes with one another: GCG, GRM3 [PMID 14734786].
- Found in complexes with one another: GDF10, GRM3 [PMID 14734786].
- Found in complexes with one another: GDF11, GRM3 [PMID 14734786].
- Found in complexes with one another: GDF2, GRM3 [PMID 14734786].
- Found in complexes with one another: GDF3, GRM3 [PMID 14734786].
- Found in complexes with one another: GDF5, GRM3 [PMID 14734786].
- Found in complexes with one another: GDF6, GRM3 [PMID 14734786].
- Found in complexes with one another: GDF7, GRM3 [PMID 14734786].
- Found in complexes with one another: GDF9, GRM3 [PMID 14734786].
- Found in complexes with one another: GDNF, GRM3 [PMID 14734786].
- Found in complexes with one another: GH1, GRM3 [PMID 14734786].
- Found in complexes with one another: GHRH, GRM3 [PMID 14734786].
- Found in complexes with one another: GIP, GRM3 [PMID 14734786].
- Found in complexes with one another: GNRH1, GRM3 [PMID 14734786].
- Found in complexes with one another: GRM3, GRP [PMID 14734786].
- Found in complexes with one another: GRM3, HBEGF [PMID 14734786].
- Found in complexes with one another: GRM3, HGF [PMID 14734786].
- Found in complexes with one another: GRM3, IFNA1 [PMID 14734786].
- Found in complexes with one another: GRM3, IFNA10 [PMID 14734786].
- Found in complexes with one another: GRM3, IFNA13 [PMID 14734786].
- Found in complexes with one another: GRM3, IFNA14 [PMID 14734786].
- Found in complexes with one another: GRM3, IFNA16 [PMID 14734786].
- Found in complexes with one another: GRM3, IFNA17 [PMID 14734786].
- Found in complexes with one another: GRM3, IFNA2 [PMID 14734786].
- Found in complexes with one another: GRM3, IFNA21 [PMID 14734786].
- Found in complexes with one another: GRM3, IFNA4 [PMID 14734786].
- Found in complexes with one another: GRM3, IFNA5 [PMID 14734786].
- Found in complexes with one another: GRM3, IFNA6 [PMID 14734786].
- Found in complexes with one another: GRM3, IFNA7 [PMID 14734786].
- Found in complexes with one another: GRM3, IFNA8 [PMID 14734786].
- Found in complexes with one another: GRM3, IFNB1 [PMID 14734786].
- Found in complexes with one another: GRM3, IFNG [PMID 14734786].
- Found in complexes with one another: GRM3, IFNW1 [PMID 14734786].
- Found in complexes with one another: GRM3, IGF1 [PMID 14734786].
- Found in complexes with one another: GRM3, IGF2 [PMID 14734786].
- Found in complexes with one another: GRM3, IHH [PMID 14734786].
- Found in complexes with one another: GRM3, IL10 [PMID 14734786].
- Found in complexes with one another: GRM3, IL11 [PMID 14734786].
- Found in complexes with one another: GRM3, IL12A [PMID 14734786].
- Found in complexes with one another: GRM3, IL12B [PMID 14734786].
- Found in complexes with one another: GRM3, IL13 [PMID 14734786].
- Found in complexes with one another: GRM3, IL15 [PMID 14734786].
- Found in complexes with one another: GRM3, IL16 [PMID 14734786].
- Found in complexes with one another: GRM3, IL17A [PMID 14734786].
- Found in complexes with one another: GRM3, IL18 [PMID 14734786].
- Found in complexes with one another: GRM3, IL1A [PMID 14734786].
- Found in complexes with one another: GRM3, IL1B [PMID 14734786].
- Found in complexes with one another: GRM3, IL3 [PMID 14734786].
- Found in complexes with one another: GRM3, IL4 [PMID 14734786].
- Found in complexes with one another: GRM3, IL5 [PMID 14734786].
- Found in complexes with one another: GRM3, IL6 [PMID 14734786].
- Found in complexes with one another: GRM3, IL7 [PMID 14734786].
- Found in complexes with one another: GRM3, IL9 [PMID 14734786].
- Found in complexes with one another: GRM3, INHA [PMID 14734786].
- Found in complexes with one another: GRM3, INHBA [PMID 14734786].
- Found in complexes with one another: GRM3, INHBB [PMID 14734786].
- Found in complexes with one another: GRM3, INHBC [PMID 14734786].
- Found in complexes with one another: GRM3, INHBE [PMID 14734786].
- Found in complexes with one another: GRM3, INS [PMID 14734786].
- Found in complexes with one another: GRM3, JAG1 [PMID 14734786].
- Found in complexes with one another: GRM3, JAG2 [PMID 14734786].
- Found in complexes with one another: GRM3, KITLG [PMID 14734786].
- Found in complexes with one another: GRM3, KNG1 [PMID 14734786].
- Found in complexes with one another: GRM3, LEP [PMID 14734786].
- Found in complexes with one another: GRM3, LHB [PMID 14734786].
- Found in complexes with one another: GRM3, LIF [PMID 14734786].
- Found in complexes with one another: GRM3, LTA [PMID 14734786].
- Found in complexes with one another: GRM3, MLN [PMID 14734786].
- Found in complexes with one another: GRM3, MSTN [PMID 14734786].
- Found in complexes with one another: GRM3, NDP [PMID 14734786].
- Found in complexes with one another: GRM3, NGF [PMID 14734786].
- Found in complexes with one another: GRM3, NODAL [PMID 14734786].
- Found in complexes with one another: GRM3, NPPA [PMID 14734786].
- Found in complexes with one another: GRM3, NPY [PMID 14734786].
- Found in complexes with one another: GRM3, NRG1 [PMID 14734786].
- Found in complexes with one another: GRM3, NRG2 [PMID 14734786].
- Found in complexes with one another: GRM3, NRG3 [PMID 14734786].
- Found in complexes with one another: GRM3, NRG4 [PMID 14734786].
- Found in complexes with one another: GRM3, NTF3 [PMID 14734786].
- Found in complexes with one another: GRM3, NTF4 [PMID 14734786].
- Found in complexes with one another: GRM3, OXT [PMID 14734786].
- Found in complexes with one another: GRM3, PDGFA [PMID 14734786].
- Found in complexes with one another: GRM3, PDGFB [PMID 14734786].
- Found in complexes with one another: GRM3, POMC [PMID 14734786].
- Found in complexes with one another: GRM3, PPY [PMID 14734786].
- Found in complexes with one another: GRM3, PRL [PMID 14734786].
- Found in complexes with one another: GRM3, PRLH [PMID 14734786].
- Found in complexes with one another: GRM3, PYY [PMID 14734786].
- Found in complexes with one another: GRM3, SCT [PMID 14734786].
- Found in complexes with one another: GRM3, SHH [PMID 14734786].
- Found in complexes with one another: GRM3, SST [PMID 14734786].
- Found in complexes with one another: GRM3, TAC1 [PMID 14734786].
- Found in complexes with one another: GRM3, TAC3 [PMID 14734786].
- Found in complexes with one another: GRM3, TGFA [PMID 14734786].
- Found in complexes with one another: GRM3, TGFB1 [PMID 14734786].
- Found in complexes with one another: GRM3, TGFB2 [PMID 14734786].
- Found in complexes with one another: GRM3, TGFB3 [PMID 14734786].
- Found in complexes with one another: GRM3, THPO [PMID 14734786].
- Found in complexes with one another: GRM3, TNF [PMID 14734786].
- Found in complexes with one another: GRM3, TNFSF10 [PMID 14734786].
- Found in complexes with one another: GRM3, TRH [PMID 14734786].
- Found in complexes with one another: GRM3, TSHB [PMID 14734786].
- Found in complexes with one another: GRM3, TXLNA [PMID 14734786].
- Found in complexes with one another: GRM3, VEGFA [PMID 14734786].
- Found in complexes with one another: GRM3, VEGFB [PMID 14734786].
- Found in complexes with one another: GRM3, VEGFC [PMID 14734786].
- Found in complexes with one another: GRM3, VEGFD [PMID 14734786].
- Found in complexes with one another: GRM3, VIP [PMID 14734786].
- Found in complexes with one another: GRM3, WNT1 [PMID 14734786].
- Found in complexes with one another: GRM3, WNT10A [PMID 14734786].
- Found in complexes with one another: GRM3, WNT10B [PMID 14734786].
- Found in complexes with one another: GRM3, WNT11 [PMID 14734786].
- Found in complexes with one another: GRM3, WNT16 [PMID 14734786].
- Found in complexes with one another: GRM3, WNT2 [PMID 14734786].
- Found in complexes with one another: GRM3, WNT2B [PMID 14734786].
- Found in complexes with one another: GRM3, WNT3 [PMID 14734786].
- Found in complexes with one another: GRM3, WNT3A [PMID 14734786].
- Found in complexes with one another: GRM3, WNT4 [PMID 14734786].
- Found in complexes with one another: GRM3, WNT5A [PMID 14734786].
- Found in complexes with one another: GRM3, WNT5B [PMID 14734786].
- Found in complexes with one another: GRM3, WNT6 [PMID 14734786].
- Found in complexes with one another: GRM3, WNT7A [PMID 14734786].
- Found in complexes with one another: GRM3, WNT7B [PMID 14734786].
- Found in complexes with one another: GRM3, WNT8A [PMID 14734786].
- Found in complexes with one another: GRM3, WNT8B [PMID 14734786].
- Found in complexes with one another: GRM3, WNT9A [PMID 14734786].
- Found in complexes with one another: GRM3, WNT9B [PMID 14734786].
- Found in complexes with one another: GNAS, GNB3, GNGT2, GRM4 [PMID 14734786].
- Found in complexes with one another: GNB5, GRM4 [PMID 14734786].
- Found in complexes with one another: AGT, GRM4 [PMID 14734786].
- Found in complexes with one another: AREG, GRM4 [PMID 14734786].
- Found in complexes with one another: AVP, GRM4 [PMID 14734786].
- Found in complexes with one another: BDNF, GRM4 [PMID 14734786].
- Found in complexes with one another: BMP10, GRM4 [PMID 14734786].
- Found in complexes with one another: BMP15, GRM4 [PMID 14734786].
- Found in complexes with one another: BMP2, GRM4 [PMID 14734786].
- Found in complexes with one another: BMP3, GRM4 [PMID 14734786].
- Found in complexes with one another: BMP4, GRM4 [PMID 14734786].
- Found in complexes with one another: BMP5, GRM4 [PMID 14734786].
- Found in complexes with one another: BMP6, GRM4 [PMID 14734786].
- Found in complexes with one another: BMP7, GRM4 [PMID 14734786].
- Found in complexes with one another: BMP8B, GRM4 [PMID 14734786].
- Found in complexes with one another: BTC, GRM4 [PMID 14734786].
- Found in complexes with one another: CALCA, GRM4 [PMID 14734786].
- Found in complexes with one another: CALCB, GRM4 [PMID 14734786].
- Found in complexes with one another: CCK, GRM4 [PMID 14734786].
- Found in complexes with one another: CD40LG, GRM4 [PMID 14734786].
- Found in complexes with one another: CD80, GRM4 [PMID 14734786].
- Found in complexes with one another: CD86, GRM4 [PMID 14734786].
- Found in complexes with one another: CGA, GRM4 [PMID 14734786].
- Found in complexes with one another: CRH, GRM4 [PMID 14734786].
- Found in complexes with one another: CSF2, GRM4 [PMID 14734786].
- Found in complexes with one another: CSF3, GRM4 [PMID 14734786].
- Found in complexes with one another: CXCL8, GRM4 [PMID 14734786].
- Found in complexes with one another: DBI, GRM4 [PMID 14734786].
- Found in complexes with one another: DHH, GRM4 [PMID 14734786].
- Found in complexes with one another: DLL1, GRM4 [PMID 14734786].
- Found in complexes with one another: DLL3, GRM4 [PMID 14734786].
- Found in complexes with one another: DLL4, GRM4 [PMID 14734786].
- Found in complexes with one another: EDN1, GRM4 [PMID 14734786].
- Found in complexes with one another: EDN2, GRM4 [PMID 14734786].
- Found in complexes with one another: EDN3, GRM4 [PMID 14734786].
- Found in complexes with one another: EGF, GRM4 [PMID 14734786].
- Found in complexes with one another: EPO, GRM4 [PMID 14734786].
- Found in complexes with one another: EREG, GRM4 [PMID 14734786].
- Found in complexes with one another: FASLG, GRM4 [PMID 14734786].
- Found in complexes with one another: FGF1, GRM4 [PMID 14734786].
- Found in complexes with one another: FGF10, GRM4 [PMID 14734786].
- Found in complexes with one another: FGF11, GRM4 [PMID 14734786].
- Found in complexes with one another: FGF13, GRM4 [PMID 14734786].
- Found in complexes with one another: FGF14, GRM4 [PMID 14734786].
- Found in complexes with one another: FGF16, GRM4 [PMID 14734786].
- Found in complexes with one another: FGF17, GRM4 [PMID 14734786].
- Found in complexes with one another: FGF18, GRM4 [PMID 14734786].
- Found in complexes with one another: FGF19, GRM4 [PMID 14734786].
- Found in complexes with one another: FGF2, GRM4 [PMID 14734786].
- Found in complexes with one another: FGF20, GRM4 [PMID 14734786].
- Found in complexes with one another: FGF21, GRM4 [PMID 14734786].
- Found in complexes with one another: FGF22, GRM4 [PMID 14734786].
- Found in complexes with one another: FGF23, GRM4 [PMID 14734786].
- Found in complexes with one another: FGF3, GRM4 [PMID 14734786].
- Found in complexes with one another: FGF4, GRM4 [PMID 14734786].
- Found in complexes with one another: FGF5, GRM4 [PMID 14734786].
- Found in complexes with one another: FGF6, GRM4 [PMID 14734786].
- Found in complexes with one another: FGF7, GRM4 [PMID 14734786].
- Found in complexes with one another: FGF8, GRM4 [PMID 14734786].
- Found in complexes with one another: FGF9, GRM4 [PMID 14734786].
- Found in complexes with one another: FSHB, GRM4 [PMID 14734786].
- Found in complexes with one another: GAL, GRM4 [PMID 14734786].
- Found in complexes with one another: GAST, GRM4 [PMID 14734786].
- Found in complexes with one another: GCG, GRM4 [PMID 14734786].
- Found in complexes with one another: GDF10, GRM4 [PMID 14734786].
- Found in complexes with one another: GDF11, GRM4 [PMID 14734786].
- Found in complexes with one another: GDF2, GRM4 [PMID 14734786].
- Found in complexes with one another: GDF3, GRM4 [PMID 14734786].
- Found in complexes with one another: GDF5, GRM4 [PMID 14734786].
- Found in complexes with one another: GDF6, GRM4 [PMID 14734786].
- Found in complexes with one another: GDF7, GRM4 [PMID 14734786].
- Found in complexes with one another: GDF9, GRM4 [PMID 14734786].
- Found in complexes with one another: GDNF, GRM4 [PMID 14734786].
- Found in complexes with one another: GH1, GRM4 [PMID 14734786].
- Found in complexes with one another: GHRH, GRM4 [PMID 14734786].
- Found in complexes with one another: GIP, GRM4 [PMID 14734786].
- Found in complexes with one another: GNRH1, GRM4 [PMID 14734786].
- Found in complexes with one another: GRM4, GRP [PMID 14734786].
- Found in complexes with one another: GRM4, HBEGF [PMID 14734786].
- Found in complexes with one another: GRM4, HGF [PMID 14734786].
- Found in complexes with one another: GRM4, IFNA1 [PMID 14734786].
- Found in complexes with one another: GRM4, IFNA10 [PMID 14734786].
- Found in complexes with one another: GRM4, IFNA13 [PMID 14734786].
- Found in complexes with one another: GRM4, IFNA14 [PMID 14734786].
- Found in complexes with one another: GRM4, IFNA16 [PMID 14734786].
- Found in complexes with one another: GRM4, IFNA17 [PMID 14734786].
- Found in complexes with one another: GRM4, IFNA2 [PMID 14734786].
- Found in complexes with one another: GRM4, IFNA21 [PMID 14734786].
- Found in complexes with one another: GRM4, IFNA4 [PMID 14734786].
- Found in complexes with one another: GRM4, IFNA5 [PMID 14734786].
- Found in complexes with one another: GRM4, IFNA6 [PMID 14734786].
- Found in complexes with one another: GRM4, IFNA7 [PMID 14734786].
- Found in complexes with one another: GRM4, IFNA8 [PMID 14734786].
- Found in complexes with one another: GRM4, IFNB1 [PMID 14734786].
- Found in complexes with one another: GRM4, IFNG [PMID 14734786].
- Found in complexes with one another: GRM4, IFNW1 [PMID 14734786].
- Found in complexes with one another: GRM4, IGF1 [PMID 14734786].
- Found in complexes with one another: GRM4, IGF2 [PMID 14734786].
- Found in complexes with one another: GRM4, IHH [PMID 14734786].
- Found in complexes with one another: GRM4, IL10 [PMID 14734786].
- Found in complexes with one another: GRM4, IL11 [PMID 14734786].
- Found in complexes with one another: GRM4, IL12A [PMID 14734786].
- Found in complexes with one another: GRM4, IL12B [PMID 14734786].
- Found in complexes with one another: GRM4, IL13 [PMID 14734786].
- Found in complexes with one another: GRM4, IL15 [PMID 14734786].
- Found in complexes with one another: GRM4, IL16 [PMID 14734786].
- Found in complexes with one another: GRM4, IL17A [PMID 14734786].
- Found in complexes with one another: GRM4, IL18 [PMID 14734786].
- Found in complexes with one another: GRM4, IL1A [PMID 14734786].
- Found in complexes with one another: GRM4, IL1B [PMID 14734786].
- Found in complexes with one another: GRM4, IL3 [PMID 14734786].
- Found in complexes with one another: GRM4, IL4 [PMID 14734786].
- Found in complexes with one another: GRM4, IL5 [PMID 14734786].
- Found in complexes with one another: GRM4, IL6 [PMID 14734786].
- Found in complexes with one another: GRM4, IL7 [PMID 14734786].
- Found in complexes with one another: GRM4, IL9 [PMID 14734786].
- Found in complexes with one another: GRM4, INHA [PMID 14734786].
- Found in complexes with one another: GRM4, INHBA [PMID 14734786].
- Found in complexes with one another: GRM4, INHBB [PMID 14734786].
- Found in complexes with one another: GRM4, INHBC [PMID 14734786].
- Found in complexes with one another: GRM4, INHBE [PMID 14734786].
- Found in complexes with one another: GRM4, INS [PMID 14734786].
- Found in complexes with one another: GRM4, JAG1 [PMID 14734786].
- Found in complexes with one another: GRM4, JAG2 [PMID 14734786].
- Found in complexes with one another: GRM4, KITLG [PMID 14734786].
- Found in complexes with one another: GRM4, KNG1 [PMID 14734786].
- Found in complexes with one another: GRM4, LEP [PMID 14734786].
- Found in complexes with one another: GRM4, LHB [PMID 14734786].
- Found in complexes with one another: GRM4, LIF [PMID 14734786].
- Found in complexes with one another: GRM4, LTA [PMID 14734786].
- Found in complexes with one another: GRM4, MLN [PMID 14734786].
- Found in complexes with one another: GRM4, MSTN [PMID 14734786].
- Found in complexes with one another: GRM4, NDP [PMID 14734786].
- Found in complexes with one another: GRM4, NGF [PMID 14734786].
- Found in complexes with one another: GRM4, NODAL [PMID 14734786].
- Found in complexes with one another: GRM4, NPPA [PMID 14734786].
- Found in complexes with one another: GRM4, NPY [PMID 14734786].
- Found in complexes with one another: GRM4, NRG1 [PMID 14734786].
- Found in complexes with one another: GRM4, NRG2 [PMID 14734786].
- Found in complexes with one another: GRM4, NRG3 [PMID 14734786].
- Found in complexes with one another: GRM4, NRG4 [PMID 14734786].
- Found in complexes with one another: GRM4, NTF3 [PMID 14734786].
- Found in complexes with one another: GRM4, NTF4 [PMID 14734786].
- Found in complexes with one another: GRM4, OXT [PMID 14734786].
- Found in complexes with one another: GRM4, PDGFA [PMID 14734786].
- Found in complexes with one another: GRM4, PDGFB [PMID 14734786].
- Found in complexes with one another: GRM4, POMC [PMID 14734786].
- Found in complexes with one another: GRM4, PPY [PMID 14734786].
- Found in complexes with one another: GRM4, PRL [PMID 14734786].
- Found in complexes with one another: GRM4, PRLH [PMID 14734786].
- Found in complexes with one another: GRM4, PYY [PMID 14734786].
- Found in complexes with one another: GRM4, SCT [PMID 14734786].
- Found in complexes with one another: GRM4, SHH [PMID 14734786].
- Found in complexes with one another: GRM4, SST [PMID 14734786].
- Found in complexes with one another: GRM4, TAC1 [PMID 14734786].
- Found in complexes with one another: GRM4, TAC3 [PMID 14734786].
- Found in complexes with one another: GRM4, TGFA [PMID 14734786].
- Found in complexes with one another: GRM4, TGFB1 [PMID 14734786].
- Found in complexes with one another: GRM4, TGFB2 [PMID 14734786].
- Found in complexes with one another: GRM4, TGFB3 [PMID 14734786].
- Found in complexes with one another: GRM4, THPO [PMID 14734786].
- Found in complexes with one another: GRM4, TNF [PMID 14734786].
- Found in complexes with one another: GRM4, TNFSF10 [PMID 14734786].
- Found in complexes with one another: GRM4, TRH [PMID 14734786].
- Found in complexes with one another: GRM4, TSHB [PMID 14734786].
- Found in complexes with one another: GRM4, TXLNA [PMID 14734786].
- Found in complexes with one another: GRM4, VEGFA [PMID 14734786].
- Found in complexes with one another: GRM4, VEGFB [PMID 14734786].
- Found in complexes with one another: GRM4, VEGFC [PMID 14734786].
- Found in complexes with one another: GRM4, VEGFD [PMID 14734786].
- Found in complexes with one another: GRM4, VIP [PMID 14734786].
- Found in complexes with one another: GRM4, WNT1 [PMID 14734786].
- Found in complexes with one another: GRM4, WNT10A [PMID 14734786].
- Found in complexes with one another: GRM4, WNT10B [PMID 14734786].
- Found in complexes with one another: GRM4, WNT11 [PMID 14734786].
- Found in complexes with one another: GRM4, WNT16 [PMID 14734786].
- Found in complexes with one another: GRM4, WNT2 [PMID 14734786].
- Found in complexes with one another: GRM4, WNT2B [PMID 14734786].
- Found in complexes with one another: GRM4, WNT3 [PMID 14734786].
- Found in complexes with one another: GRM4, WNT3A [PMID 14734786].
- Found in complexes with one another: GRM4, WNT4 [PMID 14734786].
- Found in complexes with one another: GRM4, WNT5A [PMID 14734786].
- Found in complexes with one another: GRM4, WNT5B [PMID 14734786].
- Found in complexes with one another: GRM4, WNT6 [PMID 14734786].
- Found in complexes with one another: GRM4, WNT7A [PMID 14734786].
- Found in complexes with one another: GRM4, WNT7B [PMID 14734786].
- Found in complexes with one another: GRM4, WNT8A [PMID 14734786].
- Found in complexes with one another: GRM4, WNT8B [PMID 14734786].
- Found in complexes with one another: GRM4, WNT9A [PMID 14734786].
- Found in complexes with one another: GRM4, WNT9B [PMID 14734786].
- Found in complexes with one another: GNAS, GNB3, GNGT2, GRM5 [PMID 11672421, 14734786].
- Found in complexes with one another: GNB5, GRM5 [PMID 11672421, 14734786].
- Found in complexes with one another: AGT, GRM5 [PMID 14734786].
- Found in complexes with one another: AREG, GRM5 [PMID 14734786].
- Found in complexes with one another: AVP, GRM5 [PMID 14734786].
- Found in complexes with one another: BDNF, GRM5 [PMID 14734786].
- Found in complexes with one another: BMP10, GRM5 [PMID 14734786].
- Found in complexes with one another: BMP15, GRM5 [PMID 14734786].
- Found in complexes with one another: BMP2, GRM5 [PMID 14734786].
- Found in complexes with one another: BMP3, GRM5 [PMID 14734786].
- Found in complexes with one another: BMP4, GRM5 [PMID 14734786].
- Found in complexes with one another: BMP5, GRM5 [PMID 14734786].
- Found in complexes with one another: BMP6, GRM5 [PMID 14734786].
- Found in complexes with one another: BMP7, GRM5 [PMID 14734786].
- Found in complexes with one another: BMP8B, GRM5 [PMID 14734786].
- Found in complexes with one another: BTC, GRM5 [PMID 14734786].
- Found in complexes with one another: CALCA, GRM5 [PMID 14734786].
- Found in complexes with one another: CALCB, GRM5 [PMID 14734786].
- Found in complexes with one another: CCK, GRM5 [PMID 14734786].
- Found in complexes with one another: CD40LG, GRM5 [PMID 14734786].
- Found in complexes with one another: CD80, GRM5 [PMID 14734786].
- Found in complexes with one another: CD86, GRM5 [PMID 14734786].
- Found in complexes with one another: CGA, GRM5 [PMID 14734786].
- Found in complexes with one another: CRH, GRM5 [PMID 14734786].
- Found in complexes with one another: CSF2, GRM5 [PMID 14734786].
- Found in complexes with one another: CSF3, GRM5 [PMID 14734786].
- Found in complexes with one another: CXCL8, GRM5 [PMID 14734786].
- Found in complexes with one another: DBI, GRM5 [PMID 14734786].
- Found in complexes with one another: DHH, GRM5 [PMID 14734786].
- Found in complexes with one another: DLL1, GRM5 [PMID 14734786].
- Found in complexes with one another: DLL3, GRM5 [PMID 14734786].
- Found in complexes with one another: DLL4, GRM5 [PMID 14734786].
- Found in complexes with one another: EDN1, GRM5 [PMID 14734786].
- Found in complexes with one another: EDN2, GRM5 [PMID 14734786].
- Found in complexes with one another: EDN3, GRM5 [PMID 14734786].
- Found in complexes with one another: EGF, GRM5 [PMID 14734786].
- Found in complexes with one another: EPO, GRM5 [PMID 14734786].
- Found in complexes with one another: EREG, GRM5 [PMID 14734786].
- Found in complexes with one another: FASLG, GRM5 [PMID 14734786].